Reaction: squalene (CHEBI:15440) => hop-22(29)-ene (CHEBI:4648)

Mechanism proposal 1 (rating 3 of 3): This alternative mechanism is the same as the first one but leads to the formation of the minor product when a water attacks the carbocation rather than abstracting a proton.
Step 1. Protonation of the terminal double bond, by Asp376, initiates the reaction cascade [PMID:18033581].
Step 2. An intramolecular Markovnikov-type cation–olefin addition first produces a 6.6 bicyclic tertiary cation, which is stabilised by the pi-electrons and dipoles of aromatic residues including Phe365, Tyr420, Trp489, and Tyr609 [PMID:18033581].
Step 3. The initial cyclisation cascade to form the 6.6.6.5 tetracyclic intermediate cation is thought to proceed almost concomitantly and without significant conformational changes. Then, a six-membered C-ring is formed directly in concert with formation of a Markovnikov-type five-membered D-ring, generating a 6.6.6.5-fused tetracyclic intermediate tertiary cation, which is stabilized by Phe601, Phe605, and Trp169 through cation–pi interactions. The proposed relatively long life time of the 6.6.6.5 tetracyclic intermediate cation seems to be consistent with the experimental observation that 6.6.6.5 tetracyclic products have been obtained as minor products of wild-type SHC, and also as products of various site-directed mutants of SHC [PMID:18033581].
Step 4. The cyclisation reaction is subsequently followed by D-ring expansion and Markovnikov E-ring closure, yielding the tertiary hopanyl C-22 cation with the 6.6.6.6.5-fused pentacyclic ring system, which is likely to be stabilized by the conserved Phe605 pi-electrons [PMID:18033581].
Step 5. Finally, the enzyme reaction is terminated by either regiospecific elimination of the Z-methyl group to the major product hop-22(29)-ene. It has been proposed that the water molecules are polarised by residues in the hydrogen-bonding network around Glu45 at the bottom of the active-site cavity; a polarised water molecule abstracts the proton or attacks the E-ring cation, to terminate the reaction (as shown here). In fact, the product ratio of hopene and hopanol has been reported to be significantly altered in E45A and E45D mutants of A. acidocaldarius SHC [PMID:18033581].
Step 6. Asp376 is reprotonated after turnover via a proton relay chain involving Asp376, Water, Tyr495 and disordered water in the upper cavity of the active site [PMID:9931258].
Chemical components: cyclisation, bimolecular nucleophilic addition, intermediate terminated, overall product formed, native state of enzyme regenerated, proton relay, intramolecular electrophilic addition, overall reactant used, intermediate formation, proton transfer

Mechanism proposal 2 (rating 3 of 3): The general acid (protonated) Asp 376 (coupled with His 451) protonates the substrate squalene at C3, forming a carbocation, and leaving the Asp:His diad as a stable salt bridge. The acidity of Asp 376 is increased by Tyr 495. The positive charge on the Asp:His couple is stabilised by a negative charge on the Asp 374, Asp 377 couple. There is a cyclization cascade, and the cation makes its way down the molecule. Atoms C4, C10, C8, C13, C17, C18 and C22 are stabilised by the residues Trp 312, Trp 489, Phe 365, Trp 169 and Phe 601 respectively (Phe 601 stabilising 3 positions.) At C29, a water molecule acts as a base by accepting a proton from the substrate to form hopene. This water molecule is polarised by other waters which are in turn polarised by a network of hydrogen bonds between Gln 262, Glu 45, Glu 93 and Arg 127. Diplopterol is formed if the front water adds as hydroxyl to the last carbocation instead of accepting the proton. Asp 376 is re-protonated by Tyr 495 via a water molecule, the proton originating from solvent water. The carbon numbering used above is for hopene.
Step 1. Protonation of the terminal double bond, by Asp376, initiates the reaction cascade [PMID:18033581].
Step 2. An intramolecular Markovnikov-type cation–olefin addition first produces a 6.6 bicyclic tertiary cation, which is stabilised by the pi-electrons and dipoles of aromatic residues including Phe365, Tyr420, Trp489, and Tyr609 [PMID:18033581].
Step 3. The initial cyclisation cascade to form the 6.6.6.5 tetracyclic intermediate cation is thought to proceed almost concomitantly and without significant conformational changes. Then, a six-membered C-ring is formed directly in concert with formation of a Markovnikov-type five-membered D-ring, generating a 6.6.6.5-fused tetracyclic intermediate tertiary cation, which is stabilized by Phe601, Phe605, and Trp169 through cation–pi interactions. The proposed relatively long life time of the 6.6.6.5 tetracyclic intermediate cation seems to be consistent with the experimental observation that 6.6.6.5 tetracyclic products have been obtained as minor products of wild-type SHC, and also as products of various site-directed mutants of SHC [PMID:18033581].
Step 4. The cyclisation reaction is subsequently followed by D-ring expansion and Markovnikov E-ring closure, yielding the tertiary hopanyl C-22 cation with the 6.6.6.6.5-fused pentacyclic ring system, which is likely to be stabilized by the conserved Phe605 pi-electrons [PMID:18033581].
Step 5. Finally, the enzyme reaction is terminated by either regiospecific elimination of the Z-methyl group to the major product hop-22(29)-ene. It has been proposed that the water molecules are polarised by residues in the hydrogen-bonding network around Glu45 at the bottom of the active-site cavity; a polarised water molecule abstracts the proton or attacks the E-ring cation, to terminate the reaction. In fact, the product ratio of hopene and hopanol has been reported to be significantly altered in E45A and E45D mutants of A. acidocaldarius SHC [PMID:18033581].
Step 6. Asp376 is reprotonated after turnover via a proton relay chain involving Asp376, Water, Tyr495 and disordered water in the upper cavity of the active site [PMID:9931258].
Chemical components: cyclisation, intermediate terminated, overall product formed, native state of enzyme regenerated, proton relay, intramolecular electrophilic addition, overall reactant used, intermediate formation, proton transfer
References: (PMID:18033581); (PMID:9295270); (PMID:9931258); doi:10.1002/ejoc.201800010

Catalytic residues:
- Asp374 (Asp374 in PDB 1h3b chain A, CATH 1.50.10.20): modifies pKa
- Phe365 (Phe365 in PDB 1h3b chain A, CATH 1.50.10.20): electrostatic stabiliser, van der waals interaction
- Asp376 (Asp376 in PDB 1h3b chain A, CATH 1.50.10.20): hydrogen bond acceptor, hydrogen bond donor, proton acceptor, proton donor
- His451 (His451 in PDB 1h3b chain A, CATH 1.50.10.20): electrostatic stabiliser, hydrogen bond donor
- Trp489 (Trp489 in PDB 1h3b chain A, CATH 1.50.10.20): electrostatic stabiliser, polar/non-polar interaction, van der waals interaction
- Tyr495 (Tyr495 in PDB 1h3b chain A, CATH 1.50.10.20): electrostatic stabiliser, hydrogen bond acceptor, hydrogen bond donor, proton acceptor, proton donor, proton relay
- Phe601 (Phe601 in PDB 1h3b chain A, CATH 1.50.10.20): electrostatic stabiliser, van der waals interaction
- Phe605 (Phe605 in PDB 1h3b chain A, CATH 1.50.10.20): electrostatic stabiliser, van der waals interaction
- Tyr609 (Tyr609 in PDB 1h3b chain A, CATH 1.50.10.20): electrostatic stabiliser, polar/non-polar interaction, van der waals interaction
- Trp169 (Trp169 in PDB 1h3b chain A, CATH 1.50.10.20): electrostatic stabiliser, polar/non-polar interaction, van der waals interaction
- Glu45 (Glu45 in PDB 1h3b chain A, CATH 1.50.10.20): hydrogen bond acceptor, increase basicity, increase nucleophilicity, modifies pKa, proton acceptor
- Tyr420 (Tyr420 in PDB 1h3b chain A, CATH 1.50.10.20): electrostatic stabiliser, polar/non-polar interaction, van der waals interaction
- Glu93 (Glu93 in PDB 1h3b chain A, CATH 1.50.10.20): modifies pKa
- Arg127 (Arg127 in PDB 1h3b chain A, CATH 1.50.10.20): modifies pKa
- Gln262 (Gln262 in PDB 1h3b chain A, CATH 1.50.10.20): modifies pKa
- Trp312 (Trp312 in PDB 1h3b chain A, CATH 1.50.10.20): electrostatic stabiliser
- Asp377 (Asp377 in PDB 1h3b chain A, CATH 1.50.10.20): modifies pKa

The enzyme is squalene-hopene cyclase (EC 5.4.99.17), M-CSA entry 254. Reference protein: shc (P33247) of Alicyclobacillus acidocaldarius subsp. acidocaldarius (strain ATCC 27009 / DSM 446 / BCRC 14685 / JCM 5260 / KCTC 1825 / NBRC 15652 / NCIMB 11725 / NRRL B-14509 / 104-IA) (Bacillus acidocaldarius).
Squalene-hopene cyclase (SHC) from Alicyclobacillus acidocaldarius catalyses the cyclisation of linear triterpene squalene. There are two possible products; hop-22(29)-ene or hopan-22-ol (aka diplopterol) which are formed in a roughly 90:10 ratio. SHC is a membrane protein with characteristics similar to those of prostaglandin-H2 synthase, the only other reported protein of this type. Enzymes like SHC are the targets for the development of anticholesteremic and antifungal drugs.
